Caption: Metabolic targeting strategies against malignant tumors that rely on HK-2 facilitated glycolytic flux. The pyruvate analog 3-Br-pyruvate after entering tumor cells inhibits the function of both hexokinase-2 {1} and the ATP synthasome (ATP synthase/adenine nucleotide carrier/phosphate carrier complex) {2}. Peptide analogs of the HK-2 N-terminal, or small-molecules clotrimazole, bifanazole or methyl jasmonate, can dislodge HK-2 from VDAC {1}, depriving HK-2 of direct access to mitochondrial generated ATP and negating tolerance to G-6-P mediated product inhibition. Lactate efflux by the monocarboxylate transporters (MCTs) can be inhibited via small-molecule cinnamic acid derivatives, i.e., α-cyano-4-hydroxy cinnamic acid {3} or silenced via siRNA; tumor specific lactate dehydrogenase (LDH) isoforms can be silenced via siRNA {4}; the pyruvate analog dichloroacetate (DCA) can be administered to inhibit mitochondrial pyruvate dehydrogenase kinase (PDHK) {5}, which prevents “inactivation” of mitochondrial pyruvate dehydrogenase (PDH). The “active” PDH facilitates a high rate of influx of pyruvate into mitochondria, with concomitant up-regulation of the TCA cycle, resulting in an altered tumor-mitochondrial redox status; tumor specific pyruvate kinase (PK) can be silenced via siRNA to alter the glycolytic flux by inhibiting the formation of pyruvate {6}. Each of the above steps, which either target HK-2, the first step of the glycolytic pathway, or force the re-direction of pyruvate at the ultimate steps of the same, result in a highly disturbed metabolic status in the tumor mitochondria. This likely activates disruption of mitochondrial membrane integrity and release of cytochrome c to the cytoplasm, which in turn activates apoptotic cascades in the targeted tumor cells (MPTP, mitochondrial permeability transition pore).
Paper: Hexokinase-2 bound to mitochondria: Cancer's stygian link to the “Warburg effect” and a pivotal target for effective therapy. Saroj P. Mathupala, et al. Semin Cancer Biol. ;19(1):17-24. PMC2714668, F2
Pathway figure: Metabolic targeting strategies against malignant tumors that rely on HK-2 facilitated glycolytic flux
